Pathway figure: Mechanisms Involved in Microglial-Interceded Alzheimer’s Disease and Nanocarrier-Based Treatment Approaches
Paper: Mechanisms Involved in Microglial-Interceded Alzheimer’s Disease and Nanocarrier-Based Treatment Approaches. Shadab Md, et al. J Pers Med. 2021 Nov;11(11):1116. PMC8619529, F3

Caption: Mechanism of nanoparticles mediated drug delivery across BBB. (a) Transport of nanoparticles (NPs) via adsorption-mediated transcytosis pathway (b) transport of NPs via receptor-arbitrated transcytosis pathway (c) transport of NPs via cellular transport pathway (d) transport of NPs via transcellular pathway (e) transport of NPs via tight junctions.
